PTPN14 (protein tyrosine phosphatase non-receptor type 14)
Homo sapiens, DEPOD

Protein substrates and sites (1):
- CTNNB1 (catenin beta 1): (in vitro); PMID 12808048
